Panobinostat (part 7 of 11)
Homo sapiens, Comparative Toxicogenomics Database, MeSH D000077767

- [NOG protein co-treated with Panobinostat co-treated with dorsomorphin co-treated with 4-(5-benzo(1,3)dioxol-5-yl-4-pyridin-2-yl-1H-imidazol-2-yl)benzamide] results in decreased expression of RGMA mRNA (PMID 27188386)
- [NOG protein co-treated with Panobinostat co-treated with dorsomorphin co-treated with 4-(5-benzo(1,3)dioxol-5-yl-4-pyridin-2-yl-1H-imidazol-2-yl)benzamide] results in decreased expression of RHOH mRNA (PMID 27188386)
- [NOG protein co-treated with Panobinostat co-treated with dorsomorphin co-treated with 4-(5-benzo(1,3)dioxol-5-yl-4-pyridin-2-yl-1H-imidazol-2-yl)benzamide] results in decreased expression of RMST mRNA (PMID 27188386)
- [NOG protein co-treated with Panobinostat co-treated with dorsomorphin co-treated with 4-(5-benzo(1,3)dioxol-5-yl-4-pyridin-2-yl-1H-imidazol-2-yl)benzamide] results in decreased expression of RNF175 mRNA (PMID 27188386)
- [NOG protein co-treated with Panobinostat co-treated with dorsomorphin co-treated with 4-(5-benzo(1,3)dioxol-5-yl-4-pyridin-2-yl-1H-imidazol-2-yl)benzamide] results in decreased expression of RNF182 mRNA (PMID 27188386)
- [NOG protein co-treated with Panobinostat co-treated with dorsomorphin co-treated with 4-(5-benzo(1,3)dioxol-5-yl-4-pyridin-2-yl-1H-imidazol-2-yl)benzamide] results in decreased expression of ROBO2 mRNA (PMID 27188386)
- [NOG protein co-treated with Panobinostat co-treated with dorsomorphin co-treated with 4-(5-benzo(1,3)dioxol-5-yl-4-pyridin-2-yl-1H-imidazol-2-yl)benzamide] results in decreased expression of RPL31 mRNA (PMID 27188386)
- [NOG protein co-treated with Panobinostat co-treated with dorsomorphin co-treated with 4-(5-benzo(1,3)dioxol-5-yl-4-pyridin-2-yl-1H-imidazol-2-yl)benzamide] results in decreased expression of RPS6KA6 mRNA (PMID 27188386)
- [NOG protein co-treated with Panobinostat co-treated with dorsomorphin co-treated with 4-(5-benzo(1,3)dioxol-5-yl-4-pyridin-2-yl-1H-imidazol-2-yl)benzamide] results in decreased expression of RRAGD mRNA (PMID 27188386)
- [NOG protein co-treated with Panobinostat co-treated with dorsomorphin co-treated with 4-(5-benzo(1,3)dioxol-5-yl-4-pyridin-2-yl-1H-imidazol-2-yl)benzamide] results in decreased expression of RSPO2 mRNA (PMID 27188386)
- [NOG protein co-treated with Panobinostat co-treated with dorsomorphin co-treated with 4-(5-benzo(1,3)dioxol-5-yl-4-pyridin-2-yl-1H-imidazol-2-yl)benzamide] results in decreased expression of RTN1 mRNA (PMID 27188386)
- [NOG protein co-treated with Panobinostat co-treated with dorsomorphin co-treated with 4-(5-benzo(1,3)dioxol-5-yl-4-pyridin-2-yl-1H-imidazol-2-yl)benzamide] results in decreased expression of RYR3 mRNA (PMID 27188386)
- [NOG protein co-treated with Panobinostat co-treated with dorsomorphin co-treated with 4-(5-benzo(1,3)dioxol-5-yl-4-pyridin-2-yl-1H-imidazol-2-yl)benzamide] results in decreased expression of S1PR3 mRNA (PMID 27188386)
- [NOG protein co-treated with Panobinostat co-treated with dorsomorphin co-treated with 4-(5-benzo(1,3)dioxol-5-yl-4-pyridin-2-yl-1H-imidazol-2-yl)benzamide] results in decreased expression of SALL2 mRNA (PMID 27188386)
- [NOG protein co-treated with Panobinostat co-treated with dorsomorphin co-treated with 4-(5-benzo(1,3)dioxol-5-yl-4-pyridin-2-yl-1H-imidazol-2-yl)benzamide] results in decreased expression of SALL3 mRNA (PMID 27188386)
- [NOG protein co-treated with Panobinostat co-treated with dorsomorphin co-treated with 4-(5-benzo(1,3)dioxol-5-yl-4-pyridin-2-yl-1H-imidazol-2-yl)benzamide] results in decreased expression of SCCPDH mRNA (PMID 27188386)
- [NOG protein co-treated with Panobinostat co-treated with dorsomorphin co-treated with 4-(5-benzo(1,3)dioxol-5-yl-4-pyridin-2-yl-1H-imidazol-2-yl)benzamide] results in decreased expression of SCN7A mRNA (PMID 27188386)
- [NOG protein co-treated with Panobinostat co-treated with dorsomorphin co-treated with 4-(5-benzo(1,3)dioxol-5-yl-4-pyridin-2-yl-1H-imidazol-2-yl)benzamide] results in decreased expression of SCUBE2 mRNA (PMID 27188386)
- [NOG protein co-treated with Panobinostat co-treated with dorsomorphin co-treated with 4-(5-benzo(1,3)dioxol-5-yl-4-pyridin-2-yl-1H-imidazol-2-yl)benzamide] results in decreased expression of SEMA5A mRNA (PMID 27188386)
- [NOG protein co-treated with Panobinostat co-treated with dorsomorphin co-treated with 4-(5-benzo(1,3)dioxol-5-yl-4-pyridin-2-yl-1H-imidazol-2-yl)benzamide] results in decreased expression of SEMA6D mRNA (PMID 27188386)
- [NOG protein co-treated with Panobinostat co-treated with dorsomorphin co-treated with 4-(5-benzo(1,3)dioxol-5-yl-4-pyridin-2-yl-1H-imidazol-2-yl)benzamide] results in decreased expression of SERPINF1 mRNA (PMID 27188386)
- [NOG protein co-treated with Panobinostat co-treated with dorsomorphin co-treated with 4-(5-benzo(1,3)dioxol-5-yl-4-pyridin-2-yl-1H-imidazol-2-yl)benzamide] results in decreased expression of SESTD1 mRNA (PMID 27188386)
- [NOG protein co-treated with Panobinostat co-treated with dorsomorphin co-treated with 4-(5-benzo(1,3)dioxol-5-yl-4-pyridin-2-yl-1H-imidazol-2-yl)benzamide] results in decreased expression of SFMBT1 mRNA (PMID 27188386)
- [NOG protein co-treated with Panobinostat co-treated with dorsomorphin co-treated with 4-(5-benzo(1,3)dioxol-5-yl-4-pyridin-2-yl-1H-imidazol-2-yl)benzamide] results in decreased expression of SFRP1 mRNA (PMID 27188386)
- [NOG protein co-treated with Panobinostat co-treated with dorsomorphin co-treated with 4-(5-benzo(1,3)dioxol-5-yl-4-pyridin-2-yl-1H-imidazol-2-yl)benzamide] results in decreased expression of SFRP2 mRNA (PMID 27188386)
- [NOG protein co-treated with Panobinostat co-treated with dorsomorphin co-treated with 4-(5-benzo(1,3)dioxol-5-yl-4-pyridin-2-yl-1H-imidazol-2-yl)benzamide] results in decreased expression of SHC3 mRNA (PMID 27188386)
- [NOG protein co-treated with Panobinostat co-treated with dorsomorphin co-treated with 4-(5-benzo(1,3)dioxol-5-yl-4-pyridin-2-yl-1H-imidazol-2-yl)benzamide] results in decreased expression of SHISA2 mRNA (PMID 27188386)
- [NOG protein co-treated with Panobinostat co-treated with dorsomorphin co-treated with 4-(5-benzo(1,3)dioxol-5-yl-4-pyridin-2-yl-1H-imidazol-2-yl)benzamide] results in decreased expression of SHISA6 mRNA (PMID 27188386)
- [NOG protein co-treated with Panobinostat co-treated with dorsomorphin co-treated with 4-(5-benzo(1,3)dioxol-5-yl-4-pyridin-2-yl-1H-imidazol-2-yl)benzamide] results in decreased expression of SIX3 mRNA (PMID 27188386)
- [NOG protein co-treated with Panobinostat co-treated with dorsomorphin co-treated with 4-(5-benzo(1,3)dioxol-5-yl-4-pyridin-2-yl-1H-imidazol-2-yl)benzamide] results in decreased expression of SIX6 mRNA (PMID 27188386)
- [NOG protein co-treated with Panobinostat co-treated with dorsomorphin co-treated with 4-(5-benzo(1,3)dioxol-5-yl-4-pyridin-2-yl-1H-imidazol-2-yl)benzamide] results in decreased expression of SLC16A14 mRNA (PMID 27188386)
- [NOG protein co-treated with Panobinostat co-treated with dorsomorphin co-treated with 4-(5-benzo(1,3)dioxol-5-yl-4-pyridin-2-yl-1H-imidazol-2-yl)benzamide] results in decreased expression of SLC25A53 mRNA (PMID 27188386)
- [NOG protein co-treated with Panobinostat co-treated with dorsomorphin co-treated with 4-(5-benzo(1,3)dioxol-5-yl-4-pyridin-2-yl-1H-imidazol-2-yl)benzamide] results in decreased expression of SLC27A2 mRNA (PMID 27188386)
- [NOG protein co-treated with Panobinostat co-treated with dorsomorphin co-treated with 4-(5-benzo(1,3)dioxol-5-yl-4-pyridin-2-yl-1H-imidazol-2-yl)benzamide] results in decreased expression of SLC6A8 mRNA (PMID 27188386)
- [NOG protein co-treated with Panobinostat co-treated with dorsomorphin co-treated with 4-(5-benzo(1,3)dioxol-5-yl-4-pyridin-2-yl-1H-imidazol-2-yl)benzamide] results in decreased expression of SLC9B2 mRNA (PMID 27188386)
- [NOG protein co-treated with Panobinostat co-treated with dorsomorphin co-treated with 4-(5-benzo(1,3)dioxol-5-yl-4-pyridin-2-yl-1H-imidazol-2-yl)benzamide] results in decreased expression of SMAD2 mRNA (PMID 27188386)
- [NOG protein co-treated with Panobinostat co-treated with dorsomorphin co-treated with 4-(5-benzo(1,3)dioxol-5-yl-4-pyridin-2-yl-1H-imidazol-2-yl)benzamide] results in decreased expression of SMOC1 mRNA (PMID 27188386)
- [NOG protein co-treated with Panobinostat co-treated with dorsomorphin co-treated with 4-(5-benzo(1,3)dioxol-5-yl-4-pyridin-2-yl-1H-imidazol-2-yl)benzamide] results in decreased expression of SNX25 mRNA (PMID 27188386)
- [NOG protein co-treated with Panobinostat co-treated with dorsomorphin co-treated with 4-(5-benzo(1,3)dioxol-5-yl-4-pyridin-2-yl-1H-imidazol-2-yl)benzamide] results in decreased expression of SOCS3 mRNA (PMID 27188386)
- [NOG protein co-treated with Panobinostat co-treated with dorsomorphin co-treated with 4-(5-benzo(1,3)dioxol-5-yl-4-pyridin-2-yl-1H-imidazol-2-yl)benzamide] results in decreased expression of SORCS2 mRNA (PMID 27188386)
- [NOG protein co-treated with Panobinostat co-treated with dorsomorphin co-treated with 4-(5-benzo(1,3)dioxol-5-yl-4-pyridin-2-yl-1H-imidazol-2-yl)benzamide] results in decreased expression of SORD mRNA (PMID 27188386)
- [NOG protein co-treated with Panobinostat co-treated with dorsomorphin co-treated with 4-(5-benzo(1,3)dioxol-5-yl-4-pyridin-2-yl-1H-imidazol-2-yl)benzamide] results in decreased expression of SOX11 mRNA (PMID 27188386)
- [NOG protein co-treated with Panobinostat co-treated with dorsomorphin co-treated with 4-(5-benzo(1,3)dioxol-5-yl-4-pyridin-2-yl-1H-imidazol-2-yl)benzamide] results in decreased expression of SOX2 mRNA (PMID 27188386)
- [NOG protein co-treated with Panobinostat co-treated with dorsomorphin co-treated with 4-(5-benzo(1,3)dioxol-5-yl-4-pyridin-2-yl-1H-imidazol-2-yl)benzamide] results in decreased expression of SOX2-OT mRNA (PMID 27188386)
- [NOG protein co-treated with Panobinostat co-treated with dorsomorphin co-treated with 4-(5-benzo(1,3)dioxol-5-yl-4-pyridin-2-yl-1H-imidazol-2-yl)benzamide] results in decreased expression of SOX3 mRNA (PMID 27188386)
- [NOG protein co-treated with Panobinostat co-treated with dorsomorphin co-treated with 4-(5-benzo(1,3)dioxol-5-yl-4-pyridin-2-yl-1H-imidazol-2-yl)benzamide] results in decreased expression of SPAG9 mRNA (PMID 27188386)
- [NOG protein co-treated with Panobinostat co-treated with dorsomorphin co-treated with 4-(5-benzo(1,3)dioxol-5-yl-4-pyridin-2-yl-1H-imidazol-2-yl)benzamide] results in decreased expression of SRCIN1 mRNA (PMID 27188386)
- [NOG protein co-treated with Panobinostat co-treated with dorsomorphin co-treated with 4-(5-benzo(1,3)dioxol-5-yl-4-pyridin-2-yl-1H-imidazol-2-yl)benzamide] results in decreased expression of SSBP2 mRNA (PMID 27188386)
- [NOG protein co-treated with Panobinostat co-treated with dorsomorphin co-treated with 4-(5-benzo(1,3)dioxol-5-yl-4-pyridin-2-yl-1H-imidazol-2-yl)benzamide] results in decreased expression of ST6GALNAC5 mRNA (PMID 27188386)
- [NOG protein co-treated with Panobinostat co-treated with dorsomorphin co-treated with 4-(5-benzo(1,3)dioxol-5-yl-4-pyridin-2-yl-1H-imidazol-2-yl)benzamide] results in decreased expression of STK32A mRNA (PMID 27188386)
- [NOG protein co-treated with Panobinostat co-treated with dorsomorphin co-treated with 4-(5-benzo(1,3)dioxol-5-yl-4-pyridin-2-yl-1H-imidazol-2-yl)benzamide] results in decreased expression of STOX1 mRNA (PMID 27188386)
- [NOG protein co-treated with Panobinostat co-treated with dorsomorphin co-treated with 4-(5-benzo(1,3)dioxol-5-yl-4-pyridin-2-yl-1H-imidazol-2-yl)benzamide] results in decreased expression of SYNCRIP mRNA (PMID 27188386)
- [NOG protein co-treated with Panobinostat co-treated with dorsomorphin co-treated with 4-(5-benzo(1,3)dioxol-5-yl-4-pyridin-2-yl-1H-imidazol-2-yl)benzamide] results in decreased expression of SYT11 mRNA (PMID 27188386)
- [NOG protein co-treated with Panobinostat co-treated with dorsomorphin co-treated with 4-(5-benzo(1,3)dioxol-5-yl-4-pyridin-2-yl-1H-imidazol-2-yl)benzamide] results in decreased expression of SYTL2 mRNA (PMID 27188386)
- [NOG protein co-treated with Panobinostat co-treated with dorsomorphin co-treated with 4-(5-benzo(1,3)dioxol-5-yl-4-pyridin-2-yl-1H-imidazol-2-yl)benzamide] results in decreased expression of TBC1D30 mRNA (PMID 27188386)
- [NOG protein co-treated with Panobinostat co-treated with dorsomorphin co-treated with 4-(5-benzo(1,3)dioxol-5-yl-4-pyridin-2-yl-1H-imidazol-2-yl)benzamide] results in decreased expression of TDRKH mRNA (PMID 27188386)
- [NOG protein co-treated with Panobinostat co-treated with dorsomorphin co-treated with 4-(5-benzo(1,3)dioxol-5-yl-4-pyridin-2-yl-1H-imidazol-2-yl)benzamide] results in decreased expression of TGFBI mRNA (PMID 27188386)
- [NOG protein co-treated with Panobinostat co-treated with dorsomorphin co-treated with 4-(5-benzo(1,3)dioxol-5-yl-4-pyridin-2-yl-1H-imidazol-2-yl)benzamide] results in decreased expression of THAP2 mRNA (PMID 27188386)
- [NOG protein co-treated with Panobinostat co-treated with dorsomorphin co-treated with 4-(5-benzo(1,3)dioxol-5-yl-4-pyridin-2-yl-1H-imidazol-2-yl)benzamide] results in decreased expression of THAP9 mRNA (PMID 27188386)
- [NOG protein co-treated with Panobinostat co-treated with dorsomorphin co-treated with 4-(5-benzo(1,3)dioxol-5-yl-4-pyridin-2-yl-1H-imidazol-2-yl)benzamide] results in decreased expression of TLE4 mRNA (PMID 27188386)
- [NOG protein co-treated with Panobinostat co-treated with dorsomorphin co-treated with 4-(5-benzo(1,3)dioxol-5-yl-4-pyridin-2-yl-1H-imidazol-2-yl)benzamide] results in decreased expression of TMEM163 mRNA (PMID 27188386)
- [NOG protein co-treated with Panobinostat co-treated with dorsomorphin co-treated with 4-(5-benzo(1,3)dioxol-5-yl-4-pyridin-2-yl-1H-imidazol-2-yl)benzamide] results in decreased expression of TMEM169 mRNA (PMID 27188386)
- [NOG protein co-treated with Panobinostat co-treated with dorsomorphin co-treated with 4-(5-benzo(1,3)dioxol-5-yl-4-pyridin-2-yl-1H-imidazol-2-yl)benzamide] results in decreased expression of TMEM170B mRNA (PMID 27188386)
- [NOG protein co-treated with Panobinostat co-treated with dorsomorphin co-treated with 4-(5-benzo(1,3)dioxol-5-yl-4-pyridin-2-yl-1H-imidazol-2-yl)benzamide] results in decreased expression of TMEM178A mRNA (PMID 27188386)
- [NOG protein co-treated with Panobinostat co-treated with dorsomorphin co-treated with 4-(5-benzo(1,3)dioxol-5-yl-4-pyridin-2-yl-1H-imidazol-2-yl)benzamide] results in decreased expression of TMEM18 mRNA (PMID 27188386)
- [NOG protein co-treated with Panobinostat co-treated with dorsomorphin co-treated with 4-(5-benzo(1,3)dioxol-5-yl-4-pyridin-2-yl-1H-imidazol-2-yl)benzamide] results in decreased expression of TMEM74 mRNA (PMID 27188386)
- [NOG protein co-treated with Panobinostat co-treated with dorsomorphin co-treated with 4-(5-benzo(1,3)dioxol-5-yl-4-pyridin-2-yl-1H-imidazol-2-yl)benzamide] results in decreased expression of TMEM88 mRNA (PMID 27188386)
- [NOG protein co-treated with Panobinostat co-treated with dorsomorphin co-treated with 4-(5-benzo(1,3)dioxol-5-yl-4-pyridin-2-yl-1H-imidazol-2-yl)benzamide] results in decreased expression of TOX2 mRNA (PMID 27188386)
- [NOG protein co-treated with Panobinostat co-treated with dorsomorphin co-treated with 4-(5-benzo(1,3)dioxol-5-yl-4-pyridin-2-yl-1H-imidazol-2-yl)benzamide] results in decreased expression of TOX3 mRNA (PMID 27188386)
- [NOG protein co-treated with Panobinostat co-treated with dorsomorphin co-treated with 4-(5-benzo(1,3)dioxol-5-yl-4-pyridin-2-yl-1H-imidazol-2-yl)benzamide] results in decreased expression of TPBG mRNA (PMID 27188386)
- [NOG protein co-treated with Panobinostat co-treated with dorsomorphin co-treated with 4-(5-benzo(1,3)dioxol-5-yl-4-pyridin-2-yl-1H-imidazol-2-yl)benzamide] results in decreased expression of TRPC4 mRNA (PMID 27188386)
- [NOG protein co-treated with Panobinostat co-treated with dorsomorphin co-treated with 4-(5-benzo(1,3)dioxol-5-yl-4-pyridin-2-yl-1H-imidazol-2-yl)benzamide] results in decreased expression of TSHZ2 mRNA (PMID 27188386)
- [NOG protein co-treated with Panobinostat co-treated with dorsomorphin co-treated with 4-(5-benzo(1,3)dioxol-5-yl-4-pyridin-2-yl-1H-imidazol-2-yl)benzamide] results in decreased expression of TSPOAP1-AS1 mRNA (PMID 27188386)
- [NOG protein co-treated with Panobinostat co-treated with dorsomorphin co-treated with 4-(5-benzo(1,3)dioxol-5-yl-4-pyridin-2-yl-1H-imidazol-2-yl)benzamide] results in decreased expression of TSPOAP1 mRNA (PMID 27188386)
- [NOG protein co-treated with Panobinostat co-treated with dorsomorphin co-treated with 4-(5-benzo(1,3)dioxol-5-yl-4-pyridin-2-yl-1H-imidazol-2-yl)benzamide] results in decreased expression of TTLL6 mRNA (PMID 27188386)
- [NOG protein co-treated with Panobinostat co-treated with dorsomorphin co-treated with 4-(5-benzo(1,3)dioxol-5-yl-4-pyridin-2-yl-1H-imidazol-2-yl)benzamide] results in decreased expression of TVP23A mRNA (PMID 27188386)
- [NOG protein co-treated with Panobinostat co-treated with dorsomorphin co-treated with 4-(5-benzo(1,3)dioxol-5-yl-4-pyridin-2-yl-1H-imidazol-2-yl)benzamide] results in decreased expression of UNC5A mRNA (PMID 27188386)
- [NOG protein co-treated with Panobinostat co-treated with dorsomorphin co-treated with 4-(5-benzo(1,3)dioxol-5-yl-4-pyridin-2-yl-1H-imidazol-2-yl)benzamide] results in decreased expression of UQCC2 mRNA (PMID 27188386)
- [NOG protein co-treated with Panobinostat co-treated with dorsomorphin co-treated with 4-(5-benzo(1,3)dioxol-5-yl-4-pyridin-2-yl-1H-imidazol-2-yl)benzamide] results in decreased expression of USP49 mRNA (PMID 27188386)
- [NOG protein co-treated with Panobinostat co-treated with dorsomorphin co-treated with 4-(5-benzo(1,3)dioxol-5-yl-4-pyridin-2-yl-1H-imidazol-2-yl)benzamide] results in decreased expression of VAPA mRNA (PMID 27188386)
- [NOG protein co-treated with Panobinostat co-treated with dorsomorphin co-treated with 4-(5-benzo(1,3)dioxol-5-yl-4-pyridin-2-yl-1H-imidazol-2-yl)benzamide] results in decreased expression of WNT5A mRNA (PMID 27188386)
- [NOG protein co-treated with Panobinostat co-treated with dorsomorphin co-treated with 4-(5-benzo(1,3)dioxol-5-yl-4-pyridin-2-yl-1H-imidazol-2-yl)benzamide] results in decreased expression of WNT5B mRNA (PMID 27188386)
- [NOG protein co-treated with Panobinostat co-treated with dorsomorphin co-treated with 4-(5-benzo(1,3)dioxol-5-yl-4-pyridin-2-yl-1H-imidazol-2-yl)benzamide] results in decreased expression of YPEL1 mRNA (PMID 27188386)
- [NOG protein co-treated with Panobinostat co-treated with dorsomorphin co-treated with 4-(5-benzo(1,3)dioxol-5-yl-4-pyridin-2-yl-1H-imidazol-2-yl)benzamide] results in decreased expression of ZBTB16 mRNA (PMID 27188386)
- [NOG protein co-treated with Panobinostat co-treated with dorsomorphin co-treated with 4-(5-benzo(1,3)dioxol-5-yl-4-pyridin-2-yl-1H-imidazol-2-yl)benzamide] results in decreased expression of ZC3H12C mRNA (PMID 27188386)
- [NOG protein co-treated with Panobinostat co-treated with dorsomorphin co-treated with 4-(5-benzo(1,3)dioxol-5-yl-4-pyridin-2-yl-1H-imidazol-2-yl)benzamide] results in decreased expression of ZC3H6 mRNA (PMID 27188386)
- [NOG protein co-treated with Panobinostat co-treated with dorsomorphin co-treated with 4-(5-benzo(1,3)dioxol-5-yl-4-pyridin-2-yl-1H-imidazol-2-yl)benzamide] results in decreased expression of ZEB1 mRNA (PMID 27188386)
- [NOG protein co-treated with Panobinostat co-treated with dorsomorphin co-treated with 4-(5-benzo(1,3)dioxol-5-yl-4-pyridin-2-yl-1H-imidazol-2-yl)benzamide] results in decreased expression of ZFP14 mRNA (PMID 27188386)
- [NOG protein co-treated with Panobinostat co-treated with dorsomorphin co-treated with 4-(5-benzo(1,3)dioxol-5-yl-4-pyridin-2-yl-1H-imidazol-2-yl)benzamide] results in decreased expression of ZFP2 mRNA (PMID 27188386)
- [NOG protein co-treated with Panobinostat co-treated with dorsomorphin co-treated with 4-(5-benzo(1,3)dioxol-5-yl-4-pyridin-2-yl-1H-imidazol-2-yl)benzamide] results in decreased expression of ZMYM2 mRNA (PMID 27188386)
- [NOG protein co-treated with Panobinostat co-treated with dorsomorphin co-treated with 4-(5-benzo(1,3)dioxol-5-yl-4-pyridin-2-yl-1H-imidazol-2-yl)benzamide] results in decreased expression of ZNF287 mRNA (PMID 27188386)
- [NOG protein co-treated with Panobinostat co-treated with dorsomorphin co-treated with 4-(5-benzo(1,3)dioxol-5-yl-4-pyridin-2-yl-1H-imidazol-2-yl)benzamide] results in decreased expression of ZNF385B mRNA (PMID 27188386)
- [NOG protein co-treated with Panobinostat co-treated with dorsomorphin co-treated with 4-(5-benzo(1,3)dioxol-5-yl-4-pyridin-2-yl-1H-imidazol-2-yl)benzamide] results in decreased expression of ZNF385D mRNA (PMID 27188386)
- [NOG protein co-treated with Panobinostat co-treated with dorsomorphin co-treated with 4-(5-benzo(1,3)dioxol-5-yl-4-pyridin-2-yl-1H-imidazol-2-yl)benzamide] results in decreased expression of ZNF436-AS1 mRNA (PMID 27188386)
- [NOG protein co-treated with Panobinostat co-treated with dorsomorphin co-treated with 4-(5-benzo(1,3)dioxol-5-yl-4-pyridin-2-yl-1H-imidazol-2-yl)benzamide] results in decreased expression of ZNF436 mRNA (PMID 27188386)
- [NOG protein co-treated with Panobinostat co-treated with dorsomorphin co-treated with 4-(5-benzo(1,3)dioxol-5-yl-4-pyridin-2-yl-1H-imidazol-2-yl)benzamide] results in decreased expression of ZNF483 mRNA (PMID 27188386)
- [NOG protein co-treated with Panobinostat co-treated with dorsomorphin co-treated with 4-(5-benzo(1,3)dioxol-5-yl-4-pyridin-2-yl-1H-imidazol-2-yl)benzamide] results in decreased expression of ZNF503-AS2 mRNA (PMID 27188386)
- [NOG protein co-treated with Panobinostat co-treated with dorsomorphin co-treated with 4-(5-benzo(1,3)dioxol-5-yl-4-pyridin-2-yl-1H-imidazol-2-yl)benzamide] results in decreased expression of ZNF503 mRNA (PMID 27188386)
- [NOG protein co-treated with Panobinostat co-treated with dorsomorphin co-treated with 4-(5-benzo(1,3)dioxol-5-yl-4-pyridin-2-yl-1H-imidazol-2-yl)benzamide] results in decreased expression of ZNF519 mRNA (PMID 27188386)
- [NOG protein co-treated with Panobinostat co-treated with dorsomorphin co-treated with 4-(5-benzo(1,3)dioxol-5-yl-4-pyridin-2-yl-1H-imidazol-2-yl)benzamide] results in decreased expression of ZNF521 mRNA (PMID 27188386)
- [NOG protein co-treated with Panobinostat co-treated with dorsomorphin co-treated with 4-(5-benzo(1,3)dioxol-5-yl-4-pyridin-2-yl-1H-imidazol-2-yl)benzamide] results in decreased expression of ZNF785 mRNA (PMID 27188386)
- [NOG protein co-treated with Panobinostat co-treated with dorsomorphin co-treated with 4-(5-benzo(1,3)dioxol-5-yl-4-pyridin-2-yl-1H-imidazol-2-yl)benzamide] results in decreased expression of ZNF93 mRNA (PMID 27188386)
- [NOG protein co-treated with Panobinostat co-treated with dorsomorphin co-treated with 4-(5-benzo(1,3)dioxol-5-yl-4-pyridin-2-yl-1H-imidazol-2-yl)benzamide] results in decreased expression of ZRANB3 mRNA (PMID 27188386)
- [NOG protein co-treated with Panobinostat co-treated with dorsomorphin co-treated with 4-(5-benzo(1,3)dioxol-5-yl-4-pyridin-2-yl-1H-imidazol-2-yl)benzamide] results in decreased expression of ZSCAN16-AS1 mRNA (PMID 27188386)
- [NOG protein co-treated with Panobinostat co-treated with dorsomorphin co-treated with 4-(5-benzo(1,3)dioxol-5-yl-4-pyridin-2-yl-1H-imidazol-2-yl)benzamide] results in increased expression of NOG mRNA (PMID 27188386, 27188386)
- [NOG protein co-treated with Panobinostat co-treated with dorsomorphin co-treated with 4-(5-benzo(1,3)dioxol-5-yl-4-pyridin-2-yl-1H-imidazol-2-yl)benzamide] results in increased expression of NPFFR2 mRNA (PMID 27188386)
- [NOG protein co-treated with Panobinostat co-treated with dorsomorphin co-treated with 4-(5-benzo(1,3)dioxol-5-yl-4-pyridin-2-yl-1H-imidazol-2-yl)benzamide] results in increased expression of NPNT mRNA (PMID 27188386)
- [NOG protein co-treated with Panobinostat co-treated with dorsomorphin co-treated with 4-(5-benzo(1,3)dioxol-5-yl-4-pyridin-2-yl-1H-imidazol-2-yl)benzamide] results in increased expression of NPR3 mRNA (PMID 27188386)
- [NOG protein co-treated with Panobinostat co-treated with dorsomorphin co-treated with 4-(5-benzo(1,3)dioxol-5-yl-4-pyridin-2-yl-1H-imidazol-2-yl)benzamide] results in increased expression of NPY mRNA (PMID 27188386)
- [NOG protein co-treated with Panobinostat co-treated with dorsomorphin co-treated with 4-(5-benzo(1,3)dioxol-5-yl-4-pyridin-2-yl-1H-imidazol-2-yl)benzamide] results in increased expression of NQO1 mRNA (PMID 27188386)
- [NOG protein co-treated with Panobinostat co-treated with dorsomorphin co-treated with 4-(5-benzo(1,3)dioxol-5-yl-4-pyridin-2-yl-1H-imidazol-2-yl)benzamide] results in increased expression of NQO2 mRNA (PMID 27188386)
- [NOG protein co-treated with Panobinostat co-treated with dorsomorphin co-treated with 4-(5-benzo(1,3)dioxol-5-yl-4-pyridin-2-yl-1H-imidazol-2-yl)benzamide] results in increased expression of NR2F1 mRNA (PMID 27188386)
- [NOG protein co-treated with Panobinostat co-treated with dorsomorphin co-treated with 4-(5-benzo(1,3)dioxol-5-yl-4-pyridin-2-yl-1H-imidazol-2-yl)benzamide] results in increased expression of NRIP1 mRNA (PMID 27188386)
- [NOG protein co-treated with Panobinostat co-treated with dorsomorphin co-treated with 4-(5-benzo(1,3)dioxol-5-yl-4-pyridin-2-yl-1H-imidazol-2-yl)benzamide] results in increased expression of NRK mRNA (PMID 27188386)
- [NOG protein co-treated with Panobinostat co-treated with dorsomorphin co-treated with 4-(5-benzo(1,3)dioxol-5-yl-4-pyridin-2-yl-1H-imidazol-2-yl)benzamide] results in increased expression of NRP1 mRNA (PMID 27188386)
- [NOG protein co-treated with Panobinostat co-treated with dorsomorphin co-treated with 4-(5-benzo(1,3)dioxol-5-yl-4-pyridin-2-yl-1H-imidazol-2-yl)benzamide] results in increased expression of NRP2 mRNA (PMID 27188386)
- [NOG protein co-treated with Panobinostat co-treated with dorsomorphin co-treated with 4-(5-benzo(1,3)dioxol-5-yl-4-pyridin-2-yl-1H-imidazol-2-yl)benzamide] results in increased expression of NUDT4 mRNA (PMID 27188386)
- [NOG protein co-treated with Panobinostat co-treated with dorsomorphin co-treated with 4-(5-benzo(1,3)dioxol-5-yl-4-pyridin-2-yl-1H-imidazol-2-yl)benzamide] results in increased expression of NWD2 mRNA (PMID 27188386)
- [NOG protein co-treated with Panobinostat co-treated with dorsomorphin co-treated with 4-(5-benzo(1,3)dioxol-5-yl-4-pyridin-2-yl-1H-imidazol-2-yl)benzamide] results in increased expression of OAT mRNA (PMID 27188386)
- [NOG protein co-treated with Panobinostat co-treated with dorsomorphin co-treated with 4-(5-benzo(1,3)dioxol-5-yl-4-pyridin-2-yl-1H-imidazol-2-yl)benzamide] results in increased expression of OLFM3 mRNA (PMID 27188386)
- [NOG protein co-treated with Panobinostat co-treated with dorsomorphin co-treated with 4-(5-benzo(1,3)dioxol-5-yl-4-pyridin-2-yl-1H-imidazol-2-yl)benzamide] results in increased expression of OLFML3 mRNA (PMID 27188386)
- [NOG protein co-treated with Panobinostat co-treated with dorsomorphin co-treated with 4-(5-benzo(1,3)dioxol-5-yl-4-pyridin-2-yl-1H-imidazol-2-yl)benzamide] results in increased expression of OLIG3 mRNA (PMID 27188386)
- [NOG protein co-treated with Panobinostat co-treated with dorsomorphin co-treated with 4-(5-benzo(1,3)dioxol-5-yl-4-pyridin-2-yl-1H-imidazol-2-yl)benzamide] results in increased expression of OPCML mRNA (PMID 27188386)
- [NOG protein co-treated with Panobinostat co-treated with dorsomorphin co-treated with 4-(5-benzo(1,3)dioxol-5-yl-4-pyridin-2-yl-1H-imidazol-2-yl)benzamide] results in increased expression of OSBPL10 mRNA (PMID 27188386)
- [NOG protein co-treated with Panobinostat co-treated with dorsomorphin co-treated with 4-(5-benzo(1,3)dioxol-5-yl-4-pyridin-2-yl-1H-imidazol-2-yl)benzamide] results in increased expression of OVOL1 mRNA (PMID 27188386)
- [NOG protein co-treated with Panobinostat co-treated with dorsomorphin co-treated with 4-(5-benzo(1,3)dioxol-5-yl-4-pyridin-2-yl-1H-imidazol-2-yl)benzamide] results in increased expression of OVOL2 mRNA (PMID 27188386)
- [NOG protein co-treated with Panobinostat co-treated with dorsomorphin co-treated with 4-(5-benzo(1,3)dioxol-5-yl-4-pyridin-2-yl-1H-imidazol-2-yl)benzamide] results in increased expression of PABPC4L mRNA (PMID 27188386)
- [NOG protein co-treated with Panobinostat co-treated with dorsomorphin co-treated with 4-(5-benzo(1,3)dioxol-5-yl-4-pyridin-2-yl-1H-imidazol-2-yl)benzamide] results in increased expression of PATJ mRNA (PMID 27188386)
- [NOG protein co-treated with Panobinostat co-treated with dorsomorphin co-treated with 4-(5-benzo(1,3)dioxol-5-yl-4-pyridin-2-yl-1H-imidazol-2-yl)benzamide] results in increased expression of PAX2 mRNA (PMID 27188386)
- [NOG protein co-treated with Panobinostat co-treated with dorsomorphin co-treated with 4-(5-benzo(1,3)dioxol-5-yl-4-pyridin-2-yl-1H-imidazol-2-yl)benzamide] results in increased expression of PAX3 mRNA (PMID 27188386)
- [NOG protein co-treated with Panobinostat co-treated with dorsomorphin co-treated with 4-(5-benzo(1,3)dioxol-5-yl-4-pyridin-2-yl-1H-imidazol-2-yl)benzamide] results in increased expression of PAX7 mRNA (PMID 27188386)
- [NOG protein co-treated with Panobinostat co-treated with dorsomorphin co-treated with 4-(5-benzo(1,3)dioxol-5-yl-4-pyridin-2-yl-1H-imidazol-2-yl)benzamide] results in increased expression of PCDH10 mRNA (PMID 27188386)
- [NOG protein co-treated with Panobinostat co-treated with dorsomorphin co-treated with 4-(5-benzo(1,3)dioxol-5-yl-4-pyridin-2-yl-1H-imidazol-2-yl)benzamide] results in increased expression of PCDH20 mRNA (PMID 27188386)
- [NOG protein co-treated with Panobinostat co-treated with dorsomorphin co-treated with 4-(5-benzo(1,3)dioxol-5-yl-4-pyridin-2-yl-1H-imidazol-2-yl)benzamide] results in increased expression of PCDH7 mRNA (PMID 27188386)
- [NOG protein co-treated with Panobinostat co-treated with dorsomorphin co-treated with 4-(5-benzo(1,3)dioxol-5-yl-4-pyridin-2-yl-1H-imidazol-2-yl)benzamide] results in increased expression of PCDH8 mRNA (PMID 27188386)
